# EMC10
Organism: Homo sapiens
Identifier: Q5UCC4
Protein name: ER membrane protein complex subunit 10

Regulation collected from pathway and interaction resources:
POU2F1 (POU domain, class 2, transcription factor 1) induces transcription of EMC10 [ExTRI, NTNU.Curated; PMID 17242186]
POU2F2 (POU domain, class 2, transcription factor 2) induces transcription of EMC10 [ExTRI, NTNU.Curated; PMID 17242186]

Intercellular roles and location: ecm, intracellular, secreted, transmembrane, transmembrane predicted